Category: tRNA-binding
Organism: Homo sapiens
Source: UniProt keyword, keyword

Members (31):
1. AARS1, AARS2, AIMP1, CTU1, DTD1, DTD2, EIF1AX, EIF1AY, EIF2AK4, ELP3, IFIT5, IGHMBP2, MARS1, METTL1, MRPS27, NSUN2, NSUN3, PTRH1, RPL35A, SEPSECS, SLFN11, TARBP1, TARS1, THUMPD3, TRMT1, TRMT11, TRMT1L, TRMU, XPO5, XPOT, YARS1